lmod3 (ZFIN:ZDB-GENE-090313-353)
GO-CAM causal activity model. Organism: Danio rerio.

Annotated activities:
- lmod3 acts causally upstream of or within skeletal muscle thin filament assembly [mutant phenotype: PMID 25250574]
- lmod3 acts causally upstream of or within muscle contraction [mutant phenotype: PMID 25250574]